EC 1.1.1.40: malate dehydrogenase (oxaloacetate-decarboxylating) (NADP+) (BRENDA) (part 8 of 10)
Reaction: (S)-malate + NADP+ = pyruvate + CO2 + NADPH

Protein in Nicotiana benthamiana: wild-type plants and transgenic plants, expressing potyviral helper component protease HC-pro or Potato virus Y strain NTN [Doubnerova 2007]
Natural substrates and products in Nicotiana benthamiana: (S)-malate + NADP+ <=> pyruvate + CO2 + NADPH [Doubnerova 2007]
Substrates and products in Nicotiana benthamiana: the isozyme pattern is similar in Nicotiana benthamiana wild-type plants and transgenic plants, expressing potyviral helper component protease HC-pro or Potato virus Y strain NTN, overview [Doubnerova 2007]
Cofactors in Nicotiana benthamiana: NADP+ [Doubnerova 2007]; NADPH [Doubnerova 2007]
Metals and ions in Nicotiana benthamiana: Mg2+ (activates) [Doubnerova 2007]
Specific activity in Nicotiana benthamiana: the enzyme activity is similar in Nicotiana benthamiana wild-type plants and transgenic plants, expressing potyviral helper component protease HC-pro or Potato virus Y strain NTN, overview [Doubnerova 2007]
Localisation in Nicotiana benthamiana: chloroplast [Doubnerova 2007]
Source tissue in Nicotiana benthamiana: epidermal cell [Doubnerova 2007]; flower (isozyme F1 and F2) [Doubnerova 2007]; leaf (isozymes L2, L3 and L4 in older leaves, isozyme L1/R in younger leaves and roots, cell saround the midrib, as well as stomatal, epidermal, and mesophyll cells) [Doubnerova 2007]; mesophyll [Doubnerova 2007]; tissue-specific isozyme patterns, overview [Doubnerova 2007]; phloem [Doubnerova 2007]; root (isozyme L1/R in younger leaves and roots) [Doubnerova 2007]; stem (isozymes S1 and S2) [Doubnerova 2007]; stoma [Doubnerova 2007]; xylem (parenchymal cell vessel) [Doubnerova 2007]
Subunits in Nicotiana benthamiana: dimer (2 * 70000, SDS-PAGE) [Doubnerova 2007]; monomer (1 * 70000, SDS-PAGE) [Doubnerova 2007]; tetramer (4 * 62000, tissue specific isozymes, SDS-PAGE, 4 * 70000, tissue specific isozymes, SDS-PAGE) [Doubnerova 2007]
Molecular weight in Nicotiana benthamiana: 62000 Da (4 * 62000, tissue specific isozymes, SDS-PAGE, 4 * 70000, tissue specific isozymes, SDS-PAGE) [Doubnerova 2007]; 70000 Da (monomeric flower isozyme, native PAGE) [Doubnerova 2007]; 140000 Da (dimeric flower isozyme, native PAGE) [Doubnerova 2007]; 248000 Da (tetrameric isozymes from leaves, stem and roots, native PAGE, overview) [Doubnerova 2007]; 280000 Da (tetrameric isozymes from flower, leaves, and stem, native PAGE, overview) [Doubnerova 2007]
pH optimum in Nicotiana benthamiana: 7.8 (assay at) [Doubnerova 2007]
Temperature optimum in Nicotiana benthamiana: 25 °C (assay at) [Doubnerova 2007]
Names used in Nicotiana benthamiana: NADP-malic enzyme [Doubnerova 2007]; NADP-ME [Doubnerova 2007]

Protein in Sinorhizobium meliloti: studied in [Voegele 1999, Mitsch 2006, Zhang 2012]
Natural substrates and products in Sinorhizobium meliloti: (S)-malate + NADP+ <=> pyruvate + CO2 + NADPH [Mitsch 2006]; TME is not capable of N2 fixation probably due to a constantly high ratio of NADPH + H+ to NADP+ in nitrogen-fixing bacteroids, overview [Mitsch 2006]; (S)-malate + NADP+ -> pyruvate + CO2 + NADPH [Zhang 2012]
Substrates and products in Sinorhizobium meliloti: (S)-malate + NADP+ => pyruvate + CO2 + NADPH [Voegele 1999]; Oxaloacetate -> Pyruvate + CO2 (no activity) [Voegele 1999]
Cofactors in Sinorhizobium meliloti: NADP+ [Voegele 1999, Mitsch 2006]; NADPH [Mitsch 2006]; NADP+ (the enzyme is strictly NADP+-dependent) [Zhang 2012]
Inhibitors (-) in Sinorhizobium meliloti: D-malate [Voegele 1999]; D-Tartrate [Voegele 1999]; glyoxylate [Voegele 1999]; L-Tartrate [Voegele 1999]; malonate [Voegele 1999]; Tartronate [Voegele 1999]
KM in Sinorhizobium meliloti: 2.6 mM for L-malate [Voegele 1999]
kcat in Sinorhizobium meliloti: 582 s-1 for L-malate (assuming an octameric oligomerization state) [Voegele 1999]
Specific activity in Sinorhizobium meliloti: 49 µmol/min/mg [Voegele 1999]; 0.008-0.89 µmol/min/mg (enzyme activity in several recombinant strains, overview) [Mitsch 2006]
Variants in Sinorhizobium meliloti: the tme gene is placed under the control of the dme promoter, and despite elevated levels of TME within bacteroids, no symbiotic nitrogen fixation occurred in dme mutant strains, the dme mutant cells fail to fix N2 in alfalfa root nodules, overview, no TME in the tme mutant RmG994 [Mitsch 2006]
Subunits in Sinorhizobium meliloti: x * 82000, SDS-PAGE [Voegele 1999]
Molecular weight in Sinorhizobium meliloti: 82000 Da (x * 82000, SDS-PAGE) [Voegele 1999]
Stability in Sinorhizobium meliloti: loss of activity upon repeated freezing and thawing [Voegele 1999]
Storage in Sinorhizobium meliloti: -20°C, stable for several weeks [Voegele 1999]; 4°C, loss of activity upon prolonged storage [Voegele 1999]
Cloning in Sinorhizobium meliloti: gene tme, subcloning in Escherichia coli, expression in bacteroids deficient for the NAD+-dependent malic enzyme encoded by gene dme, EC 1.1.1.39 [Mitsch 2006]
Names used in Sinorhizobium meliloti: NADP+-dependent malic enzyme [Mitsch 2006]; TME [Mitsch 2006, Zhang 2012]; NAD(P)+-malic enzyme [Zhang 2012]

Protein in Corynebacterium glutamicum: studied in [Gourdon 2000]
Substrates and products in Corynebacterium glutamicum: (S)-malate + NADP+ <=> pyruvate + CO2 + NADPH [Gourdon 2000]; pyruvate + CO2 + NADPH <=> L-malate + NADP+ [Gourdon 2000]
Cofactors in Corynebacterium glutamicum: NADP+ (cofactor) [Gourdon 2000]; NADPH (cofactor) [Gourdon 2000]
Metals and ions in Corynebacterium glutamicum: Co2+ (activates) [Gourdon 2000]; K+ (activates) [Gourdon 2000]; Mg2+ (activates) [Gourdon 2000]; Mn2+ (dependent on presence of divalent cations. Maximal activity in presence of 5 mM Mn2+) [Gourdon 2000]; Ni2+ (activates) [Gourdon 2000]
Activators (+) in Corynebacterium glutamicum: NH4+ (activates) [Gourdon 2000]
Inhibitors (-) in Corynebacterium glutamicum: glutamate [Gourdon 2000]; oxaloacetate [Gourdon 2000]
KM in Corynebacterium glutamicum: 0.06 mM for NADPH [Gourdon 2000]; 0.083 mM for NADP+ [Gourdon 2000]; 3.8 mM for L-malate [Gourdon 2000]; 13.8 mM for pyruvate [Gourdon 2000]
Specific activity in Corynebacterium glutamicum: 10.9 µmol/min/mg [Gourdon 2000]
Localisation in Corynebacterium glutamicum: cytosol (represents about 1% of total cytosolic enzyme) [Gourdon 2000]
Subunits in Corynebacterium glutamicum: dimer (2 * 42000, SDS-PAGE) [Gourdon 2000]
Molecular weight in Corynebacterium glutamicum: 42000 Da (2 * 42000, SDS-PAGE) [Gourdon 2000]; 105000 Da [Gourdon 2000]
pH optimum in Corynebacterium glutamicum: 7.5 (carboxylation of pyruvate) [Gourdon 2000]; 7.8 (oxidative decarboxylation of L-malate) [Gourdon 2000]
Temperature optimum in Corynebacterium glutamicum: 50 °C [Gourdon 2000]
Thermal stability in Corynebacterium glutamicum: 4 °C (stable for at least 120 min) [Gourdon 2000]; 33 °C (120 min, 24% loss of activity) [Gourdon 2000]; 40 °C (120 min, 70% loss of activity) [Gourdon 2000]

Protein in Sus scrofa: studied in [Bartholome 1972]
Substrates and products in Sus scrofa: (S)-malate + NADP+ <=> pyruvate + CO2 + NADPH [Bartholome 1972]; pyruvate + CO2 + NADPH <=> L-malate + NADP+ [Bartholome 1972]
Cofactors in Sus scrofa: NADP+ (cofactor) [Bartholome 1972]; NADPH (cofactor) [Bartholome 1972]
Metals and ions in Sus scrofa: Mg2+ (activity of cytosolic enzyme and mitochondrial enzyme is strictly dependent on) [Bartholome 1972]; Mg2+ (optimal concentration: 6 mM for the decarboxylation of the mitochondrial enzyme, 20 mM for the cytosolic enzyme) [Bartholome 1972]; Mn2+ (activity of cytosolic enzyme and mitochondrial enzyme is strictly dependent on) [Bartholome 1972]; Mn2+ (optimal concentration is 15 mM for the cytosolic enzyme and 10 mM for the mitochondrial enzyme) [Bartholome 1972]
Inhibitors (-) in Sus scrofa: acetyl-CoA (inhibition is much more pronounced in the mitochondrial enzyme than in the cytosolic enzyme and occurs at physiological acetyl-CoA concentrations) [Bartholome 1972]; malonyl-CoA (inhibition of mitochondrial enzyme and cytosolic enzyme to a much lower extent than with acetyl-CoA) [Bartholome 1972]; Mg2+ (mitochondrial enzyme, decarboxylation reaction, above 6 mM) [Bartholome 1972]
KM in Sus scrofa: 0.00118 mM for NADP+ (cytosolic enzyme) [Bartholome 1972]; 0.00188 mM for NADP+ (mitochondrial enzyme) [Bartholome 1972]; 0.14 mM for L-malate (cytosolic enzyme) [Bartholome 1972]; 1.25 mM for L-malate (mitochondrial enzyme) [Bartholome 1972]; 10 mM for pyruvate (cytosolic enzyme) [Bartholome 1972]; 25 mM for pyruvate (mitochondrial enzyme) [Bartholome 1972]
Localisation in Sus scrofa: cytosol (2 distinct enzyme forms are present in cytosol and in mitochondria) [Bartholome 1972]; mitochondrion (2 distinct enzyme forms are present in cytosol and in mitochondria) [Bartholome 1972]
Source tissue in Sus scrofa: cardiac muscle [Bartholome 1972]
Molecular weight in Sus scrofa: 216000 Da (cytosolic enzyme, density gradient centrifugation) [Bartholome 1972]; 227000 Da (mitochondrial enzyme, density gradient centrifugation) [Bartholome 1972]
pH optimum in Sus scrofa: 6.6 (mitochondrial enzyme, carboxylation) [Bartholome 1972]; 7 (carboxylation and decarboxylation, cytosolic enzyme) [Bartholome 1972]; 7.6 (cytosolic enzyme, decarboxylation) [Bartholome 1972]
Purification in Sus scrofa: 2 distinct enzyme forms [Bartholome 1972]

Protein in Flaveria floridana: studied in [Drincovich 2001]; isozyme ChlME2, nuclear encoded, 3'-untranslated region; C3-C4 species, 2 isozymes ChlME1 and ChlME2; isozyme ChlME1, nuclear encoded, 3'-untranslated region; C3-C4 species, 2 isozymes ChlME1 and ChlME2 [Lai 2002]
Natural substrates and products in Flaveria floridana: (S)-malate + NADP+ -> pyruvate + CO2 + NADPH (enzyme plays a specialized role in bundle sheath chloroplasts, where it provides CO2 for fixation by EC 4.1.1.39) [Drincovich 2001]; regulation and physiological roles of the isozymes [Lai 2002]
Substrates and products in Flaveria floridana: (S)-malate + NADP+ -> pyruvate + CO2 + NADPH [Drincovich 2001, Lai 2002]
Cofactors in Flaveria floridana: NADP+ (cofactor) [Drincovich 2001]; NADP+ (specific for) [Lai 2002]
Metals and ions in Flaveria floridana: Mg2+ (Km: 0.005-0.16 mM) [Drincovich 2001]
Inhibitors (-) in Flaveria floridana: malate (no inhibition at pH 7.0) [Drincovich 2001]
KM in Flaveria floridana: 0.012 mM for NADP+ [Drincovich 2001]; 0.46 mM for L-malate [Drincovich 2001]
Localisation in Flaveria floridana: plastid [Drincovich 2001]; chloroplast (both isozymes) [Lai 2002]
Source tissue in Flaveria floridana: bundle sheath [Drincovich 2001]; cotyledon [Lai 2002]; leaf [Lai 2002]; seedling [Lai 2002]
Subunits in Flaveria floridana: x * 62000, SDS-PAGE [Drincovich 2001]
Molecular weight in Flaveria floridana: 62000 Da (x * 62000, SDS-PAGE) [Drincovich 2001]
pH optimum in Flaveria floridana: 7.5 [Drincovich 2001]
Names used in Flaveria floridana: ChlME1 [Lai 2002]; ChlME2 [Lai 2002]; NADP-malic enzyme [Lai 2002]; NADP-ME [Lai 2002]

Protein in Trichomonas vaginalis: Q717I9 [Dolezal 2004]
Natural substrates and products in Trichomonas vaginalis: (S)-malate + NADP+ -> pyruvate + CO2 + NADPH (responsible for pyruvate and NADPH production) [Dolezal 2004]; enzyme belongs to the prokaryotic small subunit-type family of malic enzymes being achieved by a horizontal gene transfer from an eubacterium to the ancestor of Trichomonas vaginalis, enzyme occurs besides the eukaryotic large subunit-type enzyme in the organism [Dolezal 2004]
Substrates and products in Trichomonas vaginalis: (S)-malate + NADP+ -> pyruvate + CO2 + NADPH [Dolezal 2004]; enzyme does not decarboxylate oxaloacetate [Dolezal 2004]
Cofactors in Trichomonas vaginalis: no activity with NAD+ [Dolezal 2004]; NADP+ (absolute specific for) [Dolezal 2004]
Metals and ions in Trichomonas vaginalis: Mg2+ (strictly dependent on presence of Mg2+ or Mn2+) [Dolezal 2004]; Mn2+ (strictly dependent on presence of Mg2+ or Mn2+) [Dolezal 2004]
Activators (+) in Trichomonas vaginalis: enzyme activity is not affected by oxaloacetate, fumarate, succinate, AMP, and NH4+ [Dolezal 2004]
Inhibitors (-) in Trichomonas vaginalis: ATP (27% inhibition at 0.2 mM) [Dolezal 2004]
KM in Trichomonas vaginalis: 0.0028 mM for NADP+ (pH 7.6, 25°C) [Dolezal 2004]; 0.67 mM for (S)-malate (pH 7.6, 25°C) [Dolezal 2004]
Specific activity in Trichomonas vaginalis: 199 µmol/min/mg (purified enzyme) [Dolezal 2004]
Localisation in Trichomonas vaginalis: cytosol (exclusively in) [Dolezal 2004]
Subunits in Trichomonas vaginalis: dimer (2 * 42500, SDS-PAGE) [Dolezal 2004]
Molecular weight in Trichomonas vaginalis: 42500 Da (2 * 42500, SDS-PAGE) [Dolezal 2004]; 80000 Da (gel filtration) [Dolezal 2004]
pH optimum in Trichomonas vaginalis: 7.5-8.5 [Dolezal 2004]
Temperature optimum in Trichomonas vaginalis: 25 °C (assay at) [Dolezal 2004]
pI in Trichomonas vaginalis: 6 (calculated) [Dolezal 2004]
Cloning in Trichomonas vaginalis: preparation of a genomic library, DNA and amino acid sequence determination and analysis, detailed phylogenetic reconstruction of malic enzymes, overview [Dolezal 2004]
Purification in Trichomonas vaginalis: 331fold to homogeneity by a 4-step chromatographical procedure [Dolezal 2004]
Names used in Trichomonas vaginalis: malic enzyme [Dolezal 2004]

Protein in Mnium undulatum: studied in [Rzepka 2009]
Natural substrates and products in Mnium undulatum: (S)-malate + NADP+ -> pyruvate + NADPH + H+ + CO2 [Rzepka 2009]; comparison of enzyme activity in different species under different conditions, significant differences in the accumulation of malate between day and night, overview [Rzepka 2009]
Cofactors in Mnium undulatum: NADP+ [Rzepka 2009]; NADPH [Rzepka 2009]
Metals and ions in Mnium undulatum: Mg2+ (activates) [Rzepka 2009]
Inhibitors (-) in Mnium undulatum: keeping plants in CO2-free air suppresses the activities of NADP-ME [Rzepka 2009]
Specific activity in Mnium undulatum: changes in NADPH contents in the leaves of plant species towards the end of the light or darkness periods, diurnal changes in malate and citrate contents in gametophores kept under control, hypoxia, high irradiance, drought stress, and CO2-free air conditions, comparison to other species, overiew [Rzepka 2009]
Function in Mnium undulatum: physiological function (NADP-ME in the C3 plants contributes to a huge diversity of metabolic pathways in green and non-green tissues of these plants. Additionally, NADP-ME increases its activity in the plant response to stresses) [Rzepka 2009]
Localisation in Mnium undulatum: chloroplast [Rzepka 2009]; cytosol [Rzepka 2009]
Source tissue in Mnium undulatum: bulb [Rzepka 2009]; fruit [Rzepka 2009]; gametophore [Rzepka 2009]; leaf [Rzepka 2009]; expression also in etiolated tissue [Rzepka 2009]; root [Rzepka 2009]; seed [Rzepka 2009]
pH optimum in Mnium undulatum: 8.3 (assay at) [Rzepka 2009]
Temperature optimum in Mnium undulatum: 25 °C (assay at) [Rzepka 2009]
Names used in Mnium undulatum: malic enzyme [Rzepka 2009]; NADP-malic enzyme [Rzepka 2009]; NADP-ME [Rzepka 2009]

Protein in Pilosella officinarum / Polytrichum commune / Polytrichum piliferum: studied in [Rzepka 2009]
Natural substrates and products in Pilosella officinarum / Polytrichum commune / Polytrichum piliferum: (S)-malate + NADP+ <=> pyruvate + NADPH + H+ + CO2 [Rzepka 2009]; comparison of enzyme activity in different species under different conditions, significant differences in the accumulation of malate between day and night, overview [Rzepka 2009]
Cofactors in Pilosella officinarum / Polytrichum commune / Polytrichum piliferum: NADP+ [Rzepka 2009]; NADPH [Rzepka 2009]
Metals and ions in Pilosella officinarum / Polytrichum commune / Polytrichum piliferum: Mg2+ (activates) [Rzepka 2009]
Inhibitors (-) in Pilosella officinarum / Polytrichum commune / Polytrichum piliferum: keeping plants in CO2-free air suppresses the activities of NADP-ME [Rzepka 2009]
Specific activity in Pilosella officinarum / Polytrichum commune / Polytrichum piliferum: changes in NADPH contents in the leaves of plant species towards the end of the light or darkness periods, diurnal changes in malate and citrate contents in gametophores kept under control, hypoxia, high irradiance, drought stress, and CO2-free air conditions, comparison to other species, overiew [Rzepka 2009]
Function in Pilosella officinarum / Polytrichum commune / Polytrichum piliferum: physiological function (NADP-ME in the C3 plants contributes to a huge diversity of metabolic pathways in green and non-green tissues of these plants. Additionally, NADP-ME increases its activity in the plant response to stresses) [Rzepka 2009]
Localisation in Pilosella officinarum / Polytrichum commune / Polytrichum piliferum: chloroplast [Rzepka 2009]; cytosol [Rzepka 2009]
Source tissue in Pilosella officinarum / Polytrichum commune / Polytrichum piliferum: bulb [Rzepka 2009]; fruit [Rzepka 2009]; gametophore [Rzepka 2009]; leaf [Rzepka 2009]; expression also in etiolated tissue [Rzepka 2009]; root [Rzepka 2009]; seed [Rzepka 2009]
pH optimum in Pilosella officinarum / Polytrichum commune / Polytrichum piliferum: 8.3 (assay at) [Rzepka 2009]
Temperature optimum in Pilosella officinarum / Polytrichum commune / Polytrichum piliferum: 25 °C (assay at) [Rzepka 2009]
Names used in Pilosella officinarum / Polytrichum commune / Polytrichum piliferum: malic enzyme [Rzepka 2009]; NADP-malic enzyme [Rzepka 2009]; NADP-ME [Rzepka 2009]

Protein in Flaveria bidentis: studied in [Drincovich 2001, Pengelly 2012]; isozyme ChlME2, nuclear encoded, 3'-untranslated region; C4 species, 2 isozymes ChlME1 and ChlME2; isozyme ChlME1, nuclear encoded, 3'-untranslated region; C4 species, 2 isozymes ChlME1 and ChlME2, transgenic plant [Lai 2002]
Natural substrates and products in Flaveria bidentis: regulation and physiological roles of the isozymes [Lai 2002]; (S)-malate + NADP+ -> pyruvate + CO2 + NADPH [Pengelly 2012]
Substrates and products in Flaveria bidentis: (S)-malate + NADP+ -> pyruvate + CO2 + NADPH [Lai 2002]
Cofactors in Flaveria bidentis: NADP+ (specific for) [Lai 2002]; NADP+ [Pengelly 2012]
Function in Flaveria bidentis: malfunction (antisense reduction of NADP-ME alters C3-C4 cycle coordination. Increase in Rubisco and phosphoenolpyruvate carboxylase activity and leaf nitrogen in low-NADP-ME antisense plants) [Pengelly 2012]; physiological function (NADP-malic enzyme is the primary enzyme decarboxylating malate in bundle sheath cells to supply CO2 to Rubisco) [Pengelly 2012]
Localisation in Flaveria bidentis: chloroplast (both isozymes) [Lai 2002]
Source tissue in Flaveria bidentis: cotyledon [Lai 2002]; leaf [Lai 2002]; seedling [Lai 2002]; bundle sheath cell [Pengelly 2012]
Variants in Flaveria bidentis: construction of transgenic seedlings of Flaveria bidentis, expressing heterologous constructs beasring parts of isozymes ChlME1 and ChlME2 from Flaveria trinervia and Flaveria pringlei, expression pattern and regulation, overview [Lai 2002]; construction of transgenic seedlings of Flaveria bidentis, expressing heterologous constructs beasring parts of isozymes ChlME1 and ChlME2 from Flaveria trinervia and Flaveria pringlei, expression patterns and regulation, overview [Lai 2002]; generation of an antisense construct targeting the C4 isoform of NADP-malic enzyme, transformation of Flaveria bidentis via Agrobacterium tumefaciens, transgenic Flaveria bidentis plants exhibit a 34% to 75% reduction in NADP-ME activity relative to the wild-type with no visible growth phenotype. In transgenic plants, CO2 assimilation rates at high intercellular CO2 are significantly reduced, whereas the in vitro activities of both phosphoenolpyruvate carboxylase and Rubisco are increased [Pengelly 2012]
Names used in Flaveria bidentis: ChlME1 [Lai 2002]; ChlME2 [Lai 2002]; NADP-malic enzyme [Lai 2002, Pengelly 2012]; NADP-ME [Lai 2002, Pengelly 2012]

Protein in Leishmania mexicana: studied in [Giordana 2018]
Natural substrates and products in Leishmania mexicana: (S)-malate + NADP+ <=> pyruvate + CO2 + NADPH + H+ [Giordana 2018]; pyruvate + CO2 + NADPH + H+ <=> (S)-malate + NADP+ [Giordana 2018]
Substrates and products in Leishmania mexicana: no activity with NAD+ [Giordana 2018]
Cofactors in Leishmania mexicana: NADP+ [Giordana 2018]
Metals and ions in Leishmania mexicana: Mn2+ (0.5 mM used in assay conditions, Km value of 0.02 mM) [Giordana 2018]
Activators (+) in Leishmania mexicana: L-aspartate (the enzyme is activated at 5 mM L-aspartate) [Giordana 2018]
KM in Leishmania mexicana: 0.023 mM for NADP+ (at pH 7.4 and 37°C) [Giordana 2018]; 0.65 mM for (S)-malate (at pH 7.4 and 37°C) [Giordana 2018]
kcat in Leishmania mexicana: 106.93 s-1 for NADP+ (at pH 7.4 and 37°C) [Giordana 2018]; 122.23 s-1 for (S)-malate (at pH 7.4 and 37°C) [Giordana 2018]
kcat/KM in Leishmania mexicana: 188 mM-1 s-1 for (S)-malate (at pH 7.4 and 37°C) [Giordana 2018]; 4650 mM-1 s-1 for NADP+ (at pH 7.4 and 37°C) [Giordana 2018]
Subunits in Leishmania mexicana: x * 65000, SDS-PAGE [Giordana 2018]
pH range in Leishmania mexicana: 7-8 (the enzyme exhibits the highest catalytic performance at a relatively narrow pH range (7.0-8.0)) [Giordana 2018]
pI in Leishmania mexicana: 5.8 (calculated from amino acid sequence) [Giordana 2018]
Cloning in Leishmania mexicana: expressed in Escherichia coli BL21-CodonPlus (DE3) RIL cells [Giordana 2018]
Purification in Leishmania mexicana: Ni-NTA column chromatography, and Sephaycryl S200 gel filtration [Giordana 2018]
Names used in Leishmania mexicana: m-NADP-ME [Giordana 2018]; ME-61 [Giordana 2018]; NADP+-dependent ME [Giordana 2018]

Protein in Clupea harengus: from the Baltic Sea [Niedzwiecka 2013]
Natural substrates and products in Clupea harengus: (S)-malate + NADP+ -> pyruvate + CO2 + NADPH [Niedzwiecka 2013]; (S)-malate + NADP+ <=> pyruvate + CO2 + NADPH [Niedzwiecka 2013]
Cofactors in Clupea harengus: NADP+ [Niedzwiecka 2013]; NADP+ (dependent on) [Niedzwiecka 2013]; NADPH [Niedzwiecka 2013]
Metals and ions in Clupea harengus: Mn2+ (activates) [Niedzwiecka 2013]
Specific activity in Clupea harengus: 0.213 µmol/min/mg (purified native enzyme, pH 7.5, 25°C) [Niedzwiecka 2013]
Function in Clupea harengus: metabolism (fish spermatozoa contain a glycolytic pathway, tricarboxylic acid cycle and oxidative phosphorylation system, all of which are key pathways contributing to ATP synthesis, involving the enzyme) [Niedzwiecka 2013]
Source tissue in Clupea harengus: spermatozoon (two molecular forms of malic enzyme are present in herring spermatozoa: an NAD-preferring malic enzyme with very high activity and an NADP-specific malic enzyme (EC 1.1.1.40) with much lower activity (ratio about 33:1)) [Niedzwiecka 2013]
Subunits in Clupea harengus: x * 64000, SDS-PAGE [Niedzwiecka 2013]; tetramer (4 * 64000, SDS-PAGE) [Niedzwiecka 2013]
Molecular weight in Clupea harengus: 64000 Da (4 * 64000, SDS-PAGE) [Niedzwiecka 2013]
pH optimum in Clupea harengus: 7 (malate decarboxylation) [Niedzwiecka 2013]; 7.5 (assay at) [Niedzwiecka 2013]
pH range in Clupea harengus: 6-8 (activity range, profile overview) [Niedzwiecka 2013]
Temperature optimum in Clupea harengus: 25 °C (assay at) [Niedzwiecka 2013]
Purification in Clupea harengus: native enzyme by anion exchange and affinity chromatography [Niedzwiecka 2013]; native NADP-specific malic enzyme by anion exchange and 2'5'-ADP affinity chromatography [Niedzwiecka 2013]
Names used in Clupea harengus: NADP-specific ME [Niedzwiecka 2013]

Protein in Oryctolagus cuniculus: studied in [Lin 1974, Nolte 1972]
Substrates and products in Oryctolagus cuniculus: (S)-malate + NADP+ <=> pyruvate + CO2 + NADPH [Lin 1974]; Oxaloacetate -> Pyruvate + CO2 [Lin 1974]; pyruvate + CO2 + NADPH <=> L-malate + NADP+ (6% of the activity of the NADP+-linked oxidative decarboxylation of malate) [Lin 1974]
Metals and ions in Oryctolagus cuniculus: Mg2+ (requires low concentration of Mn2+ or Mg2+ for activity, Km: 0.24 mM) [Lin 1974]; Mn2+ (Km: 0.01 mM) [Lin 1974]; Mn2+ (requires low concentration of Mn2+ or Mg2+ for activity) [Lin 1974]
Inhibitors (-) in Oryctolagus cuniculus: oxalate [Lin 1974]
KM in Oryctolagus cuniculus: 0.014 mM for NADP+ (activation by Mn2+) [Lin 1974]; 0.025 mM for NADP+ (activation by Mg2+) [Lin 1974]; 1.06 mM for (S)-malate (activation by Mn2+) [Lin 1974]; 1.06 mM for (S)-malate (in the presence of 10 mM Mn2+, at pH 7.4 and 25°C) [Lin 1974]; 3.63 mM for (S)-malate (activation by Mg2+) [Lin 1974]; 3.63 mM for (S)-malate (in the presence of 10 mM Mg2+, at pH 7.4 and 25°C) [Lin 1974]
Localisation in Oryctolagus cuniculus: mitochondrion [Lin 1974]
Source tissue in Oryctolagus cuniculus: cardiac muscle [Lin 1974, Nolte 1972]; muscle (musculus psoas, musculus semitendinosus) [Nolte 1972]
Molecular weight in Oryctolagus cuniculus: 180000 Da (gel filtration) [Lin 1974]
pH optimum in Oryctolagus cuniculus: 7-8 [Lin 1974]

Protein in Gallus gallus: studied in [Clifford 1972, Fang 1998, Tsukatani 2005, Katagiri 2020]
Natural substrates and products in Gallus gallus: cell-specific regulation and transcription of the malic enzyme gene, cell-specific differences in T3 responsiveness of the malic enzyme gene are mediated in large part by by nonreceptor proteins that augment the transcriptional activity of the nuclear T3 receptor [Fang 1998]; (S)-malate + NADP+ <=> pyruvate + CO2 + NADPH + H+ [Katagiri 2020]; Oxaloacetate <=> Pyruvate + CO2 [Katagiri 2020]; Pyruvate + CO2 <=> Oxaloacetate [Katagiri 2020]; pyruvate + CO2 + NADPH + H+ <=> (S)-malate + NADP+ [Katagiri 2020]
Substrates and products in Gallus gallus: (S)-malate + NADP+ -> pyruvate + CO2 + NADPH (carboxyl is replaced by hydrogen without net change of configuration) [Clifford 1972]
Cofactors in Gallus gallus: NADP+ (cofactor) [Clifford 1972]; NADP+ [Katagiri 2020]; NADPH [Katagiri 2020]
Metals and ions in Gallus gallus: Al3+ (addition of trivalent aluminium ions (more than 0.1 mM) accelerates enzyme-catalyzed carboxylation of pyruvate with CO2) [Katagiri 2020]; Fe3+ (addition of trivalent iron ions (less than 0.01 mM) accelerates enzyme-catalyzed carboxylation of pyruvate with CO2) [Katagiri 2020]
Inhibitors (-) in Gallus gallus: Ca2+ (great inhibition) [Katagiri 2020]; Co2+ (great inhibition) [Katagiri 2020]; Zn2+ (great inhibition) [Katagiri 2020]
Source tissue in Gallus gallus: liver [Clifford 1972, Katagiri 2020]; embryo (hepatocytes and fibroblasts) [Fang 1998]
Application in Gallus gallus: analysis (squential fluorometric quantification of malic acid enantiomers in a single line flow-injection system using immobilized-enzyme reactors. An immobilized D -malate dehydrogenase (EC 1.1.1.83) reactor and an immobilized L-malate dehydrogenase (EC 1.1.1.40) reactor are introduced into the flowline in series. Sample and coenzyme (NAD+ or NADP+) are injected into the flow line by an open sandwich method. D -Malate is selectively oxidized by EC 1.1.1.83 when NAD+ is injected with a sample. When NADP+ is injected with a sample, L -malate is oxidized only by 1.1.1.40. NADH or NADPH produced by the immobilized-enzyme reactors is monitored fluorometrically at 455 nm) [Tsukatani 2005]
Names used in Gallus gallus: malic enzyme [Katagiri 2020]

Protein in Rhodococcus jostii: studied in [Hernandez 2019]
Natural substrates and products in Rhodococcus jostii: (S)-malate + NADP+ <=> pyruvate + CO2 + NADPH + H+ [Hernandez 2019]; pyruvate + CO2 + NADPH + H+ <=> (S)-malate + NADP+ [Hernandez 2019]
Substrates and products in Rhodococcus jostii: no activity with NAD+ [Hernandez 2019]
Cofactors in Rhodococcus jostii: NADP+ (the enzyme prefers NADP+ as a coenzyme) [Hernandez 2019]
Metals and ions in Rhodococcus jostii: Mg2+ (10 mM used in assay conditions) [Hernandez 2019]
Inhibitors (-) in Rhodococcus jostii: sesamol [Hernandez 2019]
Specific activity in Rhodococcus jostii: 0.0134 µmol/min/mg (in the presence of 1.0 g/l ammonium chloride and 1.5 mM sesamol, at pH 7.5 and 30°C) [Hernandez 2019]; 0.0217 µmol/min/mg (in the presence of 0.1 g/l ammonium chloride and 1.5 mM sesamol, at pH 7.5 and 30°C) [Hernandez 2019]; 0.0225 µmol/min/mg (in the absence of ammonium chloride and in the presence of 1.5 mM sesamol, at pH 7.5 and 30°C) [Hernandez 2019]; 0.0234 µmol/min/mg (in the presence of 1.0 g/l ammonium chloride, at pH 7.5 and 30°C) [Hernandez 2019]; 0.0342 µmol/min/mg (in the absence of ammonium chloride, at pH 7.5 and 30°C) [Hernandez 2019]; 0.0435 µmol/min/mg (in the presence of 0.1 g/l ammonium chloride, at pH 7.5 and 30°C) [Hernandez 2019]
Expression in Rhodococcus jostii: up-regulated (total enzyme activity increases by 1.8fold during cultivation under nitrogen-limiting conditions) [Hernandez 2019]
Localisation in Rhodococcus jostii: cytosol [Hernandez 2019]
Cloning in Rhodococcus jostii: expressed in Escherichia coli BL21(DE3) cells [Hernandez 2019]
Names used in Rhodococcus jostii: NADP+-dependent malic enzyme [Hernandez 2019]; NADP+-ME [Hernandez 2019]; RHA1_RS44255 [Hernandez 2019]

References:
[Voegele 1999] Voegele, R.T.; Mitsch, M.J.; Finan, T.M. Characterization of two members of a novel malic enzyme class (1999), Biochim. Biophys. Acta, 1432, 275-285.
[Lin 1974] Lin, R.C.; Davis, E.J. Malic enzymes of rabbit heart mitochondria. Separation and comparison of some characteristics of a nicotinamide adenine dinucleotide-preferring and a nicotinamide adenine dinuclweotide phosphate-specific enzyme (1974), J. Biol. Chem., 249, 3867-3875.
[Clifford 1972] Clifford, K.H.; Cornforth, J.W.; Donninger, C.; Mallaby, R. Stereochemical course of decarboxylation of S-malate on malic enzyme (1972), Eur. J. Biochem., 26, 401-406.
[Bartholome 1972] Bartholome, K.; Brdiczka, D.G.; Pette, D. Purification and properties of extra- and intramitochondrial malate dehydrogenase (NADP; decarboxylating) from pig heart (1972), Hoppe-Seyler's Z. Physiol. Chem., 353, 1487-1495.
[Nolte 1972] Nolte, J.; Brdiczka, D.; Pette, D. Intracellular distribution of phosphoenolpyruvate carboxylase and (NADP) malate dehydrogenase in different muscle types (1972), Biochim. Biophys. Acta, 284, 497-507.
[Drincovich 2001] Drincovich, M.F.; Casati, P.; Andreo, C.S. NADP-malic enzyme from plants: a ubiquitous enzyme involved in different metabolic pathways (2001), FEBS Lett., 490, 1-6.
[Gourdon 2000] Gourdon, P.; Baucher, M.F.; Lindley, N.D.; Guyonvarch, A. Cloning of the malic enzyme gene from Corynebacterium glutamicum and role of the enzyme in lactate metabolism (2000), Appl. Environ. Microbiol., 66, 2981-2987.
[Fang 1998] Fang, X.; Hillgartner, F.B. Cell-specific regulation of transcription of the malic enzyme gene: characterization of cis-acting elements that modulate nuclear T3 receptor activity (1998), Arch. Biochem. Biophys., 349, 138-152.
[Dolezal 2004] Dolezal, P.; Vanacova, S.; Tachezy, J.; Hrdy, I. Malic enzymes of Trichomonas vaginalis: two enzyme families, two distinct origins (2004), Gene, 329, 81-92.
[Lai 2002] Lai, L.B.; Wang, L.; Nelson, T.M. Distinct but conserved functions for two chloroplastic NADP-malic enzyme isoforms in C3 and C4 Flaveria species (2002), Plant Physiol., 128, 125-139.
[Mitsch 2006] Mitsch, M.J.; Cowie, A.; Finan, T.M. Malic Enzyme Cofactor and Domain Requirements for Symbiotic N2-fixation by Sinorhizobium meliloti (2006), J. Bacteriol., 189, 160-168.
[Tsukatani 2005] Tsukatani, T.; Matsumoto, K. Sequential fluorometric quantification of malic acid enantiomers by a single line flow-injection system using immobilized-enzyme reactors (2005), Talanta, 65, 396-401.
[Doubnerova 2007] Doubnerova, V.; Jiraskova, A.; Janoskova, M.; Mueller, K.; Batkova, P.; Synkova, H.; Cerovska, N.; Ryslava, H. The activity and isoforms of NADP-malic enzyme in Nicotiana benthamiana plants under biotic stress (2007), Gen. Physiol. Biophys., 26, 281-289.
[Rzepka 2009] Rzepka, A.; Rut, G.; Krupa, J. Effect of abiotic stress factors on fluctuations in contents of malate and citrate and on malic enzyme activity in moss gametophores (2009), Photosynthetica, 47, 141-145.
[Zhang 2012] Zhang, Y.; Aono, T.; Poole, P.; Finan, T.M. NAD(P)+-malic enzyme mutants of Sinorhizobium sp. strain NGR234, but not Azorhizobium caulinodans ORS571, maintain symbiotic N2 fixation capabilities (2012), Appl. Environ. Microbiol., 78, 2803-2812.
[Niedzwiecka 2013] Niedzwiecka, N.; Skorkowski, E.F. Purification and properties of malic enzyme from herring Clupea harengus spermatozoa (2013), Comp. Biochem. Physiol. B, 164, 216-220.
[Pengelly 2012] Pengelly, J.; Tan, J.; Furbank, R.; von Caemmerer, S. Antisense reduction of NADP-malic enzyme in Flaveria bidentis reduces flow of CO2 through the C4 cycle (2012), Plant Physiol., 160, 1070-1080.
[Hernandez 2019] Hernandez, M.A.; Alvarez, H.M. Increasing lipid production using an NADP+-dependent malic enzyme from Rhodococcus jostii (2019), Microbiology, 165, 4-14 .
[Giordana 2018] Giordana, L.; Sosa, M.; Leroux, A.; Mendoza, E.; Petray, P.; Nowicki, C. Molecular and functional characterization of two malic enzymes from Leishmania parasites (2018), Mol. Biochem. Parasitol., 219, 67-76 .
[Katagiri 2020] Katagiri, T.; Amao, Y. Trivalent metal ions promote the malic enzyme-catalyzed building of carbon-carbon bonds from CO2 and pyruvate (2020), New J. Chem., 44, 17208-17214 .